A KEGG ortholog group

## Functional classification
- KEGG Orthology (KO) > Brite Hierarchies > Protein families: signaling and cellular processes > Glycosylphosphatidylinositol (GPI)-anchored proteins
- Glycosylphosphatidylinositol (GPI)-anchored proteins > Others

The ortholog described above: prespore-specific protein A
KEGG ortholog K25085
Symbol: PSPA

## References
- Early AE et al. Structural characterization of Dictyostelium discoideum prespore-specific gene D19 and of its product, cell surface glycoprotein PsA. Mol Cell Biol 8:3458-66 (1988) PMID:2850494
